Pathway figure: Downstream consequences of neurotrophin signalling pathway affecting gene function and ER stress marker is possibly implicated in progression of RGCs axon damage in glaucoma
Paper: Glaucoma Pathogenesis and Neurotrophins: Focus on the Molecular and Genetic Basis for Therapeutic Prospects. Nitin Chitranshi, et al. Curr Neuropharmacol. 2018 Aug;16(7):1018-1035. PMC6120108, F3
Automatic matches of the figure's words to Homo sapiens gene names (unchecked): WDR36, MYOC, UBC, OPTN, TMCO1, XBP1, EIF2A, ATF6B, ATF4
Automatic matches of the figure's words to Mus musculus gene names (unchecked): Wdr36, Myoc, Ubc, Optn, Tmco1, Xbp1, Eif2a, Atf6b, Atf4
